EC 3.6.4.13: RNA helicase (BRENDA) (part 13 of 13)
Reaction: a nucleoside triphosphate + H2O = a nucleoside diphosphate + phosphate

Names used (continued):
- HEL-1; Caenorhabditis elegans [Seo 2015]
- helicase; Dengue virus [Wang 2009a]
- helicase 1; Caenorhabditis elegans [Seo 2015]
- helicase B; Escherichia coli [Worrall 2008]
- helicase/nucleoside triphosphatase; Dengue virus [Xu 2005]
- HRpA; Borreliella burgdorferi [Salman-Dilgimen 2011]
- IBP160; Homo sapiens [De 2015]
- increased size exclusion limit2; Arabidopsis thaliana [Bobik 2017]
- intron-binding protein 160; Homo sapiens [De 2015]
- ISE2; Arabidopsis thaliana [Bobik 2017]
- KOKV helicase; Kokobera virus [De Colibus 2007]
- Lmo1722; Listeria monocytogenes [Netterling 2012]
- mitochondrial DEAD-box RNA helicase; Neurospora crassa [Leitao 2015]
- Mss116p; Saccharomyces cerevisiae [Leitao 2015]
- mtr4; Saccharomyces cerevisiae [Leitao 2015]
- Mtr4p; Saccharomyces cerevisiae [Bernstein 2008]
- NA-helicase; Saccharomyces cerevisiae [Leitao 2015]
- non structural protein 3 (ambiguous); Hepacivirus C [Borowski 2008, Mukovnya 2008]
- non-structural 3; Dengue virus [Lescar 2008]
- non-structural protein 3; West Nile virus [Feito 2008]
- non-structural protein 3 protein; Rice hoja blanca tenuivirus [Schnettler 2009]
- nonstructural protein 3; Hepacivirus C, Dengue virus type 2, Classical swine fever virus [Kyono 2003, Yon 2005, Wen 2009, Hartjen 2009, Beran 2009]
- nonstructural protein 3 (ambiguous); Japanese encephalitis virus, Hepacivirus C, West Nile virus [Yamashita 2008, Belon 2009, Hartjen 2009, Beran 2008, Beran 2009, Feito 2008]
- NPH-II; Vaccinia virus [Shuman S. 1993, Gross 1998]
- NS3; Hepacivirus C, Dengue virus type 2, Dengue virus, Classical swine fever virus, West Nile virus, Yellow fever virus, Japanese encephalitis virus, Murray Valley encephalitis virus, Kunjin virus [Kyono 2003, Yon 2005, Xu 2005, Wen 2009, Lescar 2008, Hartjen 2009, Feito 2008, Leitao 2015]
- NS3 (ambiguous); Hepacivirus C [Belon 2009, Beran 2008, Beran 2009]
- NS3 ATPase/helicase; Dengue virus [Wang 2009a]
- NS3 helicase; Dengue virus, Hepacivirus C, West Nile virus [Luo 2008, Beran 2009, Feito 2008]
- NS3 NTPase/helicase; West Nile virus [Feito 2008]
- NS3 NTPase/helicase (ambiguous); West Nile virus [Feito 2008]
- NS3 protein; Dengue virus, Rice hoja blanca tenuivirus, West Nile virus [Luo 2008, Schnettler 2009, Wang 2009a, Despins 2010]
- NS3 protein (ambiguous); Hepacivirus C [Hartjen 2009]
- NTPase/helicase; Hepacivirus C [Hartjen 2009]
- NTPase/helicase (ambiguous); Hepacivirus C [Borowski 2008]
- nucleoside 5'-triphosphatase; Dengue virus [Xu 2005]
- nucleoside triphosphatase/helicase; Brome mosaic virus [Wang 2005]
- nucleoside triphosphatase/RNA helicase and 5'-RNA triphosphatase; Dengue virus type 2 [Yon 2005]
- NWMN_1985; Staphylococcus aureus [Kim 2016]
- p54 RNA helicase; Homo sapiens [Minshall 2009]
- p68; Drosophila melanogaster, Mus musculus, Homo sapiens [Giraud 2018, Hashemi 2019]
- p68 RNA helicase; Mus musculus, Homo sapiens [Wang 2009b, Carter 2010]
- P72; Mus musculus, Homo sapiens, Drosophila melanogaster [Giraud 2018]
- PH1280; Pyrococcus horikoshii [Zhang 2008]
- pre-mRNA-splicing ATP-dependent RNA helicase 28; Thermochaetoides thermophila [Tauchert 2016]
- protein NS3 (ambiguous); Hepacivirus C [Mukovnya 2008]
- Prp28; Thermochaetoides thermophila [Tauchert 2016]
- Prp43; Thermochaetoides thermophila [Tauchert 2017]
- Prp5; Saccharomyces cerevisiae [Leitao 2015]
- RENT1; Homo sapiens [Gowravaram 2018]
- RH22; Arabidopsis thaliana [Chi 2012]
- RHA; Homo sapiens [Välineva 2006, Tang 2009, Ranji 2011, Manojlovic 2012, Xing 2014, Erkizan 2015, Xie 2018]
- RhlB; Escherichia coli [Worrall 2008]
- RIG-I; Homo sapiens [Leitao 2015]
- Rm62; Drosophila melanogaster [Giraud 2018]
- RNA DEAD-box helicase; Coxiella burnetii [Hicks 2011]
- RNA helicase; Bacillus subtilis [Theissen 2008]
- RNA helicase A; Homo sapiens [Välineva 2006, Tang 2009, Schuetz 2010, Manojlovic 2012, Xing 2014, Erkizan 2015, Xie 2018]
- RNA helicase Aquarius; Homo sapiens [De 2015]
- RNA helicase BELLE; Drosophila melanogaster [Cusumano 2019]
- RNA helicase CrhR; Synechocystis sp. PCC 6803 [Prakash 2010]
- RNA helicase CsdA; Escherichia coli [Xu 2017]
- RNA helicase CshA; Staphylococcus aureus [Kim 2016, Giraud 2015]
- RNA helicase DDX17; Mus musculus, Homo sapiens, Drosophila melanogaster [Giraud 2018]
- RNA helicase DDX27; Danio rerio [Bennett 2018]
- RNA helicase DDX3; Homo sapiens [Rodamilans 2007]
- RNA helicase Ddx39; Xenopus laevis [Wilson 2010]
- RNA helicase DDX3X; Mus musculus [Szappanos 2018]
- RNA helicase DDX5; Drosophila melanogaster, Mus musculus, Homo sapiens [Giraud 2018]
- RNA helicase DDX6; Mus musculus [Nicklas 2015]
- RNA helicase DeaD; Pseudomonas aeruginosa [Intile 2015]
- RNA helicase DHX34; Homo sapiens [Hug 2014]
- RNA helicase DHX8; Homo sapiens [Felisberto-Rodrigues 2019]
- RNA helicase DHX9; Mus musculus [Leone 2017]
- RNA helicase HEL-1; Caenorhabditis elegans [Seo 2015]
- RNA helicase Hera; Thermus thermophilus [Rudolph 2009]
- RNA helicase ISE2; Arabidopsis thaliana [Bobik 2017]
- RNA Helicase p68; Homo sapiens [Kar 2011, Hashemi 2019]
- RNA helicase RHAU; Homo sapiens [Booy 2012]
- RNA helicase UPF1; Homo sapiens [Gowravaram 2018]
- RNA splicing effector; Saccharomyces cerevisiae [Leitao 2015]
- RNA-dependent ATPase; Homo sapiens [Noble 2007]
- RNA-dependent NTPase/helicase; Hepacivirus C [Kyono 2003]
- RNA-helicase; Dengue virus, Yellow fever virus, Hepacivirus C, Japanese encephalitis virus, Homo sapiens, Murray Valley encephalitis virus, Kunjin virus [Leitao 2015]
- RTPase; Dengue virus [Lescar 2008]
- SA1885; Staphylococcus aureus [Kim 2016]
- Ski2-like helicase; Homo sapiens, Saccharomyces cerevisiae [Absmeier 2016]
- slr0083; Synechocystis sp. [Sireesha 2012]
- SNRNP200; Homo sapiens [Absmeier 2016, Absmeier 2017]
- spliceosomal DEAH-box RNA helicase; Thermochaetoides thermophila [Tauchert 2017]
- spliceosomal RNA helicase; Homo sapiens, Saccharomyces cerevisiae, Thermochaetoides thermophila [Absmeier 2016, Absmeier 2017, Iwatani-Yoshihara 2017]
- SpolvlgA; Schmidtea polychroa [Solana 2009]
- Supv3L1; Mus musculus [Paul 2010]
- TaRH1; Triticum aestivum [Zhang 2014]
- TGBp1 NTPase/helicase domain; potato virus X, Poa semilatent virus [Leshchiner 2006]
- Tk-DeaD; Thermococcus kodakarensis [Shimada 2009]
- Triticum aestivum RNA helicase; Triticum aestivum [Zhang 2014]
- Upf1; Homo sapiens [Fiorini 2015, Gowravaram 2018]
- UPF1_1; Homo sapiens [Gowravaram 2018]
- UPF1_2; Homo sapiens [Gowravaram 2018]
- Vasa; Strongylocentrotus purpuratus, Lytechinus variegatus, Patiria miniata [Yajima 2011]
- VRH1; Vigna radiata var. radiata [Li 2001]
- YxiN; Bacillus subtilis [Theissen 2008]
- ZmRH3; Zea mays [Asakura 2012]
- ZmRH3A; Zea mays [Asakura 2012]
- ZmRH3B; Zea mays [Asakura 2012]

References:
[Kyono 2003] Kyono, K.; Miyashiro, M.; Taguchi, I. Characterization of ATPase activity of a hepatitis C virus NS3 helicase domain, and analysis involving mercuric reagents (2003), J. Biochem., 134, 505-511.
[Yon 2005] Yon, C.; Teramoto, T.; Mueller, N.; Phelan, J.; Ganesh, V.K.; Murthy, K.H.; Padmanabhan, R. Modulation of the nucleoside triphosphatase/RNA helicase and 5'-RNA triphosphatase activities of Dengue virus type 2 nonstructural protein 3 (NS3) by interaction with NS5, the RNA-dependent RNA polymerase (2005), J. Biol. Chem., 280, 27412-27419.
[Xu 2005] Xu, T.; Sampath, A.; Chao, A.; Wen, D.; Nanao, M.; Chene, P.; Vasudevan Subhash, G.; Lescar, J. Structure of the Dengue virus helicase/nucleoside triphosphatase catalytic domain at a resolution of 2.4 A (2005), J. Virol., 79, 10278-10288.
[Wang 2005] Wang, X.; Lee, W.M.; Watanabe, T.; Schwartz, M.; Janda, M.; Ahlquist, P. Brome mosaic virus 1a nucleoside triphosphatase/helicase domain plays crucial roles in recruiting RNA replication templates (2005), J. Virol., 79, 13747-13758.
[Yamashita 2008] Yamashita, T.; Unno, H.; Mori, Y.; Tani, H.; Moriishi, K.; Takamizawa, A.; Agoh, M.; Tsukihara, T.; Matsuura, Y. Crystal structure of the catalytic domain of Japanese encephalitis virus NS3 helicase/nucleoside triphosphatase at a resolution of 1.8 A (2008), Virology, 373, 426-436.
[De Colibus 2007] De Colibus, L.; Speroni, S.; Coutard, B.; Forrester, N.L.; Gould, E.; Canard, B.; Mattevi, A. Purification and crystallization of Kokobera virus helicase. (2007), Acta Crystallogr. Sect. F, 63, 193-195.
[Rodamilans 2007] Rodamilans, B.; Montoya, G. Expression, purification, crystallization and preliminary X-ray diffraction analysis of the DDX3 RNA helicase domain (2007), Acta Crystallogr. Sect. F, 63, 283-286.
[Rudolph 2009] Rudolph, M.G.; Wittmann, J.G.; Klostermeier, D. Crystallization and preliminary characterization of the Thermus thermophilus RNA helicase Hera C-terminal domain (2009), Acta Crystallogr. Sect. F, 65, 248-252.
[Luo 2008] Luo, D.; Xu, T.; Watson, R.P.; Scherer-Becker, D.; Sampath, A.; Jahnke, W.; Yeong, S.S.; Wang, C.H.; Lim, S.P.; Strongin, A.; Vasudevan, S.G.; Lescar, J. Insights into RNA unwinding and ATP hydrolysis by the flavivirus NS3 protein (2008), EMBO J., 27, 3209-3219.
[Shuman S. 1993] Shuman S. Vaccinia virus RNA helicase. Directionality and substrate specificity (1993), J. Biol. Chem., 268, 11798-11802.
[Bernstein 2008] Bernstein, J.; Patterson, D.N.; Wilson, G.M.; Toth, E.A. Characterization of the essential activities of Saccharomyces cerevisiae Mtr4p, a 3'->5' helicase partner of the nuclear exosome (2008), J. Biol. Chem., 283, 4930-4942.
[Leshchiner 2006] Leshchiner, A.D.; Solovyev, A.G.; Morozov, S.Y.; Kalinina, N.O. A minimal region in the NTPase/helicase domain of the TGBp1 plant virus movement protein is responsible for ATPase activity and cooperative RNA binding (2006), J. Gen. Virol., 87, 3087-3095.
[Belon 2009] Belon, C.A.; Frick, D.N. Fuel specificity of the hepatitis C virus NS3 helicase (2009), J. Mol. Biol., 388, 851-864.
[Gross 1998] Gross, C.H.; Shuman, S. The nucleoside triphosphatase and helicase activities of vaccinia virus NPH-II are essential for virus replication (1998), J. Virol., 72, 4729-4736.
[Välineva 2006] Välineva, T.; Yang, J.; Silvennoinen, O. Characterization of RNA helicase A as component of STAT6-dependent enhanceosome (2006), Nucleic Acids Res., 34, 3938-3946.
[Li 2001] Li, S.C.; Chung, M.C.; Chen, C.S. Cloning and characterization of a DEAD box RNA helicase from the viable seedlings of aged mung bean (2001), Plant Mol. Biol., 47, 761-770.
[Noble 2007] Noble, C.G.; Song, H. MLN51 stimulates the RNA-helicase activity of eIF4AIII (2007), PLoS One, 21, e303.
[Wen 2009] Wen, G.; Xue, J.; Shen, Y.; Zhang, C.; Pan, Z. Characterization of classical swine fever virus (CSFV) nonstructural protein 3 (NS3) helicase activity and its modulation by CSFV RNA-dependent RNA polymerase (2009), Virus Res., 141, 63-70.
[Lescar 2008] Lescar, J.; Luo, D.; Xu, T.; Sampath, A.; Lim, S.P.; Canard, B.; Vasudevan, S.G. Towards the design of antiviral inhibitors against flaviviruses: the case for the multifunctional NS3 protein from Dengue virus as a target (2008), Antiviral Res., 80, 94-101.
[Borowski 2008] Borowski, P.; Heising, M.V.; Miranda, I.B.; Liao, C.L.; Choe, J.; Baier, A. Viral NS3 helicase activity is inhibited by peptides reproducing the Arg-rich conserved motif of the enzyme (motif VI) (2008), Biochem. Pharmacol., 76, 28-38.
[Mukovnya 2008] Mukovnya, A.V.; Tunitskaya, V.L.; Khandazhinskaya, A.L.; Golubeva, N.A.; Zakirova, N.F.; Ivanov, A.V.; Kukhanova, M.K.; Kochetkov, S.N. Hepatitis C virus helicase/NTPase: an efficient expression system and new inhibitors (2008), Biochemistry (Moscow), 73, 660-668.
[Hartjen 2009] Hartjen, P.; Medom, B.K.; Reinholz, M.; Borowski, P.; Baier, A. Regulation of the biochemical function of motif VI of HCV NTPase/helicase by the conserved Phe-loop (2009), Biochimie, 91, 252-260.
[Schnettler 2009] Schnettler, E.; de Vries, W.; Hemmes, H.; Haasnoot, J.; Kormelink, R.; Goldbach, R.; Berkhout, B. The NS3 protein of rice hoja blanca virus complements the RNAi suppressor function of HIV-1 Tat (2009), EMBO Rep., 10, 258-263.
[Wang 2009a] Wang, C.C.; Huang, Z.S.; Chiang, P.L.; Chen, C.T.; Wu, H.N. Analysis of the nucleoside triphosphatase, RNA triphosphatase, and unwinding activities of the helicase domain of dengue virus NS3 protein (2009), FEBS Lett., 583, 691-696.
[Beran 2008] Beran, R.K.; Pyle, A.M. Hepatitis C viral NS3-4A protease activity is enhanced by the NS3 helicase (2008), J. Biol. Chem., 283, 29929-29937.
[Worrall 2008] Worrall, J.A.; Howe, F.S.; McKay, A.R.; Robinson, C.V.; Luisi, B.F. Allosteric activation of the ATPase activity of the Escherichia coli RhlB RNA helicase (2008), J. Biol. Chem., 283, 5567-5576.
[Beran 2009] Beran, R.K.; Lindenbach, B.D.; Pyle, A.M. The NS4A protein of hepatitis C virus promotes RNA-coupled ATP hydrolysis by the NS3 helicase (2009), J. Virol., 83, 3268-3275.
[Theissen 2008] Theissen, B.; Karow, A.R.; Koehler, J.; Gubaev, A.; Klostermeier, D. Cooperative binding of ATP and RNA induces a closed conformation in a DEAD box RNA helicase (2008), Proc. Natl. Acad. Sci. USA, 105, 548-553.
[Feito 2008] Feito, M.J.; Gomez-Gutierrez, J.; Ayora, S.; Alonso, J.C.; Peterson, D.; Gavilanes, F. Insights into the oligomerization state-helicase activity relationship of West Nile virus NS3 NTPase/helicase (2008), Virus Res., 135, 166-174.
[Shimada 2009] Shimada, Y.; Fukuda, W.; Akada, Y.; Ishida, M.; Nakayama, J.; Imanaka, T.; Fujiwara, S. Property of cold inducible DEAD-box RNA helicase in hyperthermophilic archaea (2009), Biochem. Biophys. Res. Commun., 389, 622-627.
[Tang 2009] Tang, W.; You, W.; Shi, F.; Qi, T.; Wang, L.; Djouder, Z.; Liu, W.; Zeng, X. RNA helicase A acts as a bridging factor linking nuclear beta-actin with RNA polymerase II (2009), Biochem. J., 420, 421-428.
[Wang 2009b] Wang, H.; Gao, X.; Huang, Y.; Yang, J.; Liu, Z.R. P68 RNA helicase is a nucleocytoplasmic shuttling protein (2009), Cell Res., 19, 1388-1400.
[Wilson 2010] Wilson, J.M.; Martinez-De Luna, R.I.; El Hodiri, H.M.; Smith, R.; King, M.W.; Mescher, A.L.; Neff, A.W.; Belecky-Adams, T.L. RNA helicase Ddx39 is expressed in the developing central nervous system, limb, otic vesicle, branchial arches and facial mesenchyme of Xenopus laevis (2010), Gene Expr. Patterns, 10, 44-52.
[Solana 2009] Solana, J.; Romero, R. SpolvlgA is a DDX3/PL10-related DEAD-box RNA helicase expressed in blastomeres and embryonic cells in planarian embryonic development (2009), Int. J. Biol. Sci., 5, 64-73.
[Schuetz 2010] Schuetz, P.; Wahlberg, E.; Karlberg, T.; Hammarstroem, M.; Collins, R.; Flores, A.; Schueler, H. Crystal structure of human RNA helicase A (DHX9): structural basis for unselective nucleotide base binding in a DEAD-box variant protein (2010), J. Mol. Biol., 400, 768-782.
[Prakash 2010] Prakash, J.S.; Krishna, P.S.; Sirisha, K.; Kanesaki, Y.; Suzuki, I.; Shivaji, S.; Murata, N. An RNA helicase, CrhR, regulates the low-temperature-inducible expression of heat-shock genes groES, groEL1 and groEL2 in Synechocystis sp. PCC 6803 (2010), Microbiology, 156, 442-451.
[Minshall 2009] Minshall, N.; Kress, M.; Weil, D.; Standart, N. Role of p54 RNA helicase activity and its C-terminal domain in translational repression, P-body localization and assembly (2009), Mol. Biol. Cell, 20, 2464-2472.
[Despins 2010] Despins, S.; Issur, M.; Bougie, I.; Bisaillon, M. Deciphering the molecular basis for nucleotide selection by the West Nile virus RNA helicase (2010), Nucleic Acids Res., 38, 5493-5506.
[Carter 2010] Carter, C.L.; Lin, C.; Liu, C.Y.; Yang, L.; Liu, Z.R. Phosphorylated p68 RNA helicase activates Snail1 transcription by promoting HDAC1 dissociation from the Snail1 promoter (2010), Oncogene, 29, 5427-5436.
[Paul 2010] Paul, E.; Kielbasinski, M.; Sedivy, J.M.; Murga-Zamalloa, C.; Khanna, H.; Klysik, J.E. Widespread expression of the Supv3L1 mitochondrial RNA helicase in the mouse (2010), Transgenic Res., 19, 691-701.
[Sireesha 2012] Sireesha, K.; Radharani, B.; Krishna, P.S.; Sreedhar, N.; Subramanyam, R.; Mohanty, P.; Prakash, J.S. RNA helicase, CrhR is indispensable for the energy redistribution and the regulation of photosystem stoichiometry at low temperature in Synechocystis sp. PCC6803 (2012), Biochim. Biophys. Acta, 1817, 1525-1536.
[Yajima 2011] Yajima, M.; Wessel, G.M. The DEAD-box RNA helicase Vasa functions in embryonic mitotic progression in the sea urchin (2011), Development, 138, 2217-2222.
[Hicks 2011] Hicks, L.D.; Warrier, I.; Raghavan, R.; Minnick, M.F. Ribozyme stability, exon skipping, and a potential role for RNA helicase in group I intron splicing by Coxiella burnetii (2011), J. Bacteriol., 193, 5292-5299.
[Ranji 2011] Ranji, A.; Shkriabai, N.; Kvaratskhelia, M.; Musier-Forsyth, K.; Boris-Lawrie, K. Features of double-stranded RNA-binding domains of RNA helicase A are necessary for selective recognition and translation of complex mRNAs (2011), J. Biol. Chem., 286, 5328-5337.
[Kar 2011] Kar, A.; Fushimi, K.; Zhou, X.; Ray, P.; Shi, C.; Chen, X.; Liu, Z.; Chen, S.; Wu, J.Y. RNA helicase p68 (DDX5) regulates tau exon 10 splicing by modulating a stem-loop structure at the 5 splice site (2011), Mol. Cell. Biol., 31, 1812-1821.
[Booy 2012] Booy, E.P.; Meier, M.; Okun, N.; Novakowski, S.K.; Xiong, S.; Stetefeld, J.; McKenna, S.A. The RNA helicase RHAU (DHX36) unwinds a G4-quadruplex in human telomerase RNA and promotes the formation of the P1 helix template boundary (2012), Nucleic Acids Res., 40, 4110-4124.
[Chi 2012] Chi, W.; He, B.; Mao, J.; Li, Q.; Ma, J.; Ji, D.; Zou, M.; Zhang, L. The function of RH22, a DEAD RNA helicase, in the biogenesis of the 50S ribosomal subunits of Arabidopsis chloroplasts (2012), Plant Physiol., 158, 693-707.
[Salman-Dilgimen 2011] Salman-Dilgimen, A.; Hardy, P.; Dresser, A.; Chaconas, G. HrpA, a Deah-Box RNA helicase, is involved in global gene regulation in the Lyme disease spirochete (2011), PLoS ONE, 6, e22168.
[Manojlovic 2012] Manojlovic, Z.; Stefanovic, B. A novel role of RNA helicase A in regulation of translation of type I collagen mRNAs (2012), RNA, 18, 321-334.
[Xing 2014] Xing, L.; Niu, M.; Zhao, X.; Kleiman, L. Different activities of the conserved lysine residues in the double-stranded RNA binding domains of RNA helicase A in vitro and in the cell (2014), Biochim. Biophys. Acta, 1840, 2234-2243.
[Hug 2014] Hug, N.; Caceres, J.F. The RNA helicase DHX34 activates NMD by promoting a transition from the surveillance to the decay-inducing complex (2014), Cell Rep., 8, 1845-1856.
[Leitao 2015] Leitao, A.L.; Costa, M.C.; Enguita, F.J. Unzippers, resolvers and sensors: a structural and functional biochemistry tale of RNA helicases (2015), Int. J. Mol. Sci., 16, 2269-2293.
[Netterling 2012] Netterling, S.; Vaitkevicius, K.; Nord, S.; Johansson, J. A Listeria monocytogenes RNA helicase essential for growth and ribosomal maturation at low temperatures uses its C terminus for appropriate interaction with the ribosome (2012), J. Bacteriol., 194, 4377-4385.
[Fiorini 2015] Fiorini, F.; Bagchi, D.; Le Hir, H.; Croquette, V. Human Upf1 is a highly processive RNA helicase and translocase with RNP remodelling activities (2015), Nat. Commun., 6, 7581.
[Erkizan 2015] Erkizan, H.V.; Schneider, J.A.; Sajwan, K.; Graham, G.T.; Griffin, B.; Chasovskikh, S.; Youbi, S.E.; Kallarakal, A.; Chruszcz, M.; Padmanabhan, R.; Casey, J.L.; Ueren, A.; Toretsky, J.A. RNA helicase A activity is inhibited by oncogenic transcription factor EWS-FLI1 (2015), Nucleic Acids Res., 43, 1069-1080.
[Nicklas 2015] Nicklas, S.; Okawa, S.; Hillje, A.L.; Gonzalez-Cano, L.; Del Sol, A.; Schwamborn, J.C. The RNA helicase DDX6 regulates cell-fate specification in neural stem cells via miRNAs (2015), Nucleic Acids Res., 43, 2638-2654.
[Zhang 2014] Zhang, X.; Zhao, X.; Feng, C.; Liu, N.; Feng, H.; Wang, X.; Mu, X.; Huang, L.; Kang, Z. The cloning and characterization of a DEAD-Box RNA helicase from stress-responsive wheat (2014), Physiol. Mol. Plant Pathol., 88, 36-42.
[Asakura 2012] Asakura, Y.; Galarneau, E.; Watkins, K.P.; Barkan, A.; van Wijk, K.J. Chloroplast RH3 DEAD box RNA helicases in maize and Arabidopsis function in splicing of specific group II introns and affect chloroplast ribosome biogenesis (2012), Plant Physiol., 159, 961-974.
[Seo 2015] Seo, M.; Seo, K.; Hwang, W.; Koo, H.J.; Hahm, J.H.; Yang, J.S.; Han, S.K.; Hwang, D.; Kim, S.; Jang, S.K.; Lee, Y.; Nam, H.G.; Lee, S.J. RNA helicase HEL-1 promotes longevity by specifically activating DAF-16/FOXO transcription factor signaling in Caenorhabditis elegans (2015), Proc. Natl. Acad. Sci. USA, 112, E4246-E4255.
[Zhang 2008] Zhang, X.; Nakashima, T.; Kakuta, Y.; Yao, M.; Tanaka, I.; Kimura, M. Crystal structure of an archaeal Ski2p-like protein from Pyrococcus horikoshii OT3 (2008), Protein Sci., 17, 136-145 .
[Tauchert 2016] Tauchert, M.J.; Ficner, R. Structural analysis of the spliceosomal RNA helicase Prp28 from the thermophilic eukaryote Chaetomium thermophilum (2016), Acta crystallogr. Sect. F, 72, 409-416 .
[Felisberto-Rodrigues 2019] Felisberto-Rodrigues, C.; Thomas, J.C.; McAndrew, C.; Le Bihan, Y.V.; Burke, R.; Workman, P.; van Montfort, R.L.M. Structural and functional characterisation of human RNA helicase DHX8 provides insights into the mechanism of RNA-stimulated ADP release (2019), Biochem. J., 476, 2521-2543 .
[Xie 2018] Xie, Q.; Liu, J.; Shan, Y.; Wang, S.; Liu, F. Substrate determinants for unwinding activity of the DExH/D-Box protein RNA helicase A (2018), Biochemistry, 57, 6662-6668 .
[Giraud 2018] Giraud, G.; Terrone, S.; Bourgeois, C.F. Functions of DEAD box RNA helicases DDX5 and DDX17 in chromatin organization and transcriptional regulation (2018), BMB Rep., 51, 613-622 .
[Absmeier 2016] Absmeier, E.; Santos, K.F.; Wahl, M.C. Functions and regulation of the Brr2 RNA helicase during splicing (2016), Cell Cycle, 15, 3362-3377 .
[Absmeier 2017] Absmeier, E.; Becke, C.; Wollenhaupt, J.; Santos, K.F.; Wahl, M.C. Interplay of cis- and trans-regulatory mechanisms in the spliceosomal RNA helicase Brr2 (2017), Cell Cycle, 16, 100-112 .
[Tauchert 2017] Tauchert, M.J.; Fourmann, J.B.; Luehrmann, R.; Ficner, R. Structural insights into the mechanism of the DEAH-box RNA helicase Prp43 (2017), eLife, 6, e21510 .
[Leone 2017] Leone, S.; Baer, D.; Slabber, C.F.; Dalcher, D.; Santoro, R. The RNA helicase DHX9 establishes nucleolar heterochromatin, and this activity is required for embryonic stem cell differentiation (2017), EMBO Rep., 18, 1248-1262 .
[Cusumano 2019] Cusumano, P.; Damulewicz, M.; Carbognin, E.; Caccin, L.; Puricella, A.; Specchia, V.; Bozzetti, M.P.; Costa, R.; Mazzotta, G.M. The RNA helicase BELLE is involved in circadian rhythmicity and in transposons regulation in Drosophila melanogaster (2019), Front. Physiol., 10, 133 .
[Kim 2016] Kim, S.; Corvaglia, A.R.; Leo, S.; Cheung, A.; Francois, P. Characterization of RNA helicase CshA and its role in protecting mRNAs and small RNAs of Staphylococcus aureus strain Newman (2016), Infect. Immun., 84, 833-844 .
[Intile 2015] Intile, P.J.; Balzer, G.J.; Wolfgang, M.C.; Yahr, T.L. The RNA helicase DeaD stimulates ExsA translation to promote expression of the Pseudomonas aeruginosa type III secretion system (2015), J. Bacteriol., 197, 2664-2674 .
[Hashemi 2019] Hashemi, V.; Masjedi, A.; Hazhir-Karzar, B.; Tanomand, A.; Shotorbani, S.S.; Hojjat-Farsangi, M.; Ghalamfarsa, G.; Azizi, G.; Anvari, E.; Baradaran, B.; Jadidi-Niaragh, F. The role of DEAD-box RNA helicase p68 (DDX5) in the development and treatment of breast cancer (2019), J. Cell. Physiol., 234, 5478-5487 .
[Iwatani-Yoshihara 2017] Iwatani-Yoshihara, M.; Ito, M.; Klein, M.G.; Yamamoto, T.; Yonemori, K.; Tanaka, T.; Miwa, M.; Morishita, D.; Endo, S.; Tjhen, R.; Qin, L.; Nakanishi, A.; Maezaki, H.; Kawamoto, T. Discovery of allosteric inhibitors targeting the spliceosomal RNA helicase Brr2 (2017), J. Med. Chem., 60, 5759-5771 .
[De 2015] De, I.; Bessonov, S.; Hofele, R.; dos Santos, K.; Will, C.L.; Urlaub, H.; Luehrmann, R.; Pena, V. The RNA helicase Aquarius exhibits structural adaptations mediating its recruitment to spliceosomes (2015), Nat. Struct. Mol. Biol., 22, 138-144 .
[Gowravaram 2018] Gowravaram, M.; Bonneau, F.; Kanaan, J.; Maciej, V.D.; Fiorini, F.; Raj, S.; Croquette, V.; Le Hir, H.; Chakrabarti, S. A conserved structural element in the RNA helicase UPF1 regulates its catalytic activity in an isoform-specific manner (2018), Nucleic Acids Res., 46, 2648-2659 .
[Bobik 2017] Bobik, K.; McCray, T.N.; Ernest, B.; Fernandez, J.C.; Howell, K.A.; Lane, T.; Staton, M.; Burch-Smith, T.M. The chloroplast RNA helicase ISE2 is required for multiple chloroplast RNA processing steps in Arabidopsis thaliana (2017), Plant J., 91, 114-131 .
[Bennett 2018] Bennett, A.H.; ODonohue, M.F.; Gundry, S.R.; Chan, A.T.; Widrick, J.; Draper, I.; Chakraborty, A.; Zhou, Y.; Zon, L.I.; Gleizes, P.E.; Beggs, A.H.; Gupta, V.A. RNA helicase, DDX27 regulates skeletal muscle growth and regeneration by modulation of translational processes (2018), PLoS Genet., 14, e1007226 .
[Szappanos 2018] Szappanos, D.; Tschismarov, R.; Perlot, T.; Westermayer, S.; Fischer, K.; Platanitis, E.; Kallinger, F.; Novatchkova, M.; Lassnig, C.; Mueller, M.; Sexl, V.; Bennett, K.L.; Foong-Sobis, M.; Penninger, J.M.; Decker, T. The RNA helicase DDX3X is an essential mediator of innate antimicrobial immunity (2018), PLoS Pathog., 14, e1007397 .
[Giraud 2015] Giraud, C.; Hausmann, S.; Lemeille, S.; Prados, J.; Redder, P.; Linder, P. The C-terminal region of the RNA helicase CshA is required for the interaction with the degradosome and turnover of bulk RNA in the opportunistic pathogen Staphylococcus aureus (2015), RNA Biol., 12, 658-674 .
[Xu 2017] Xu, L.; Wang, L.; Peng, J.; Li, F.; Wu, L.; Zhang, B.; Lv, M.; Zhang, J.; Gong, Q.; Zhang, R.; Zuo, X.; Zhang, Z.; Wu, J.; Tang, Y.; Shi, Y. Insights into the structure of dimeric RNA helicase CsdA and indispensable role of its C-terminal regions (2017), Structure, 25, 1795-1808.e5 .